Reduced levels of BDNF leads to Decrease of GABAergic interneurons
Key event relationship 870, AOP-Wiki
Upstream event: Reduced levels of BDNF
Downstream event: Decrease of GABAergic interneurons

Taxa (evidence): rat (high), mouse (high)
Life stages: During brain development (high)
Sex: Mixed (high)

Part of:
- Inhibition of Na+/I- symporter (NIS) leads to learning and memory impairment (AOP 54)

Description:
GABAergic interneurons are remarkably diverse and complex in nature and they are believed to play a key role in numerous neurodevelopmental processes (Southwell et al., 2014). Among them, those that express parvalbumin (PV) (marker of GABAergic interneurons) as their calcium-binding protein are the ones subjected to regulations by neurotrophins and BDNF specifically (Woo and Lu, 2006). These neurons do not express the BDNF protein but its functional receptor, Trk-B (Cellerino et al., 1996; Marty et al., 1996; Gorba and Wahle, 1999). BDNF is released by the BDNF-producing neurons of the CNS and binds to Trk-B of the GABA PV-interneurons, an interaction necessary for the subsequent developmental effects mediated by BDNF (Polleux et al., 2002; Jin et al., 2003; Rico et al., 2002; Aguado et al., 2003). BDNF promotes the morphological and neurochemical maturation of hippocampal and neocortical interneurons and promotes GABAergic synaptogenesis (Danglot et al., 2006 and Hu and Russek, 2008). BDNF also regulates the expression of the GABA-specific K(+)/Cl(-) co-transporter, KCC2, which is responsible for switching of GABA action from excitatory to inhibitory, and consequently determines the nature of GABA-induced development of glutamatergic (excitatory) synapses (Wang and Kriegstein, 2009; Blaesse et al., 2009).

Biological plausibility:
Proper function of the Central Nervous System (CNS) results from the closely regulated development and function of the different neuronal subtypes and is driven by the overall balance between excitation and inhibition. In the cerebral cortex the synaptic inhibition is mediated by the GABAergic interneurons, which regulate also the neuronal developmental excitability and thereby the function and maturation of the neuronal networks (Voigt et al., 2001; Cherubini et al., 2011).
Many trophic factors are implicated in the regulation of these processes but among them BDNF stands out as the prime candidate due to do its effects on interneuron development (Palizvan et al., 2004; Patz et al., 2004; Woo and Lu, 2006; Huang et al., 2007; Huang, 2009). Exogenous application of BDNF in developing neocortical and hippocampal GABAergic interneurons has demonstrated an enhanced dendritic elongation and branching in cultures (Jin et al., 2003; Vicario-Abejon et al., 1998). Interneuron differentiation was also affected by endogenous BDNF, as the length and branching of GABAergic interneurons (GFP-positive (i.e., BDNF+/+)), was promoted only when they were innervated by BDNF-releasing interneurons (Kohara et al., 2003). Due to these dendritic effects of BDNF on GABAergic interneurons, this neurotrophin was suggested to promote also the formation of inhibitory synapses, which was further supported by several in vitro studies. Exogenous application of BDNF significantly increased the number of functional synapses in culture (Vicario-Abejon et al., 1998; Marty et al., 2000), while blocking BDNF with antibodies greatly reduced the formation of inhibitory synapses (Seil and Drake-Baumann, 2000). Similar results were observed in vivo in transgenic mice with deleted Trk-B gene in cerebellar precursors, in which Trk-B receptor was found to be the prerequisite for inhibitory synapses formation (Rico et al., 2002). Additionally, BDNF was reported to elicit presynaptic changes in GABAergic interneurons, as several presynaptic proteins were up-regulated after BDNF application (Yamada et al., 2002; Berghuis et al., 2004). A significant increase of GABAA receptor density was observed in cultured hippocampus-derived neurons after treatment with BDNF (Yamada et al., 2002).
BDNF is also a potent regulator of spontaneous neuronal activity (Aguado et al., 2003; Carmona et al., 2006), a major milestone of the developing hippocampus and an important feature of the CNS. Further supporting studies have shown that it has the ability to depolarize cortical neurons in culture (Kafitz et al., 1999), an effect which has been linked to the developmentally regulated spontaneous network activity (Feller, 1999; O'Donovan, 1999).
The spontaneous neuronal activity early in development is also closely related to Cl-homeostasis, which is developmentally regulated by KCC2, the main K+ Cl- co-transporter in the brain (Rivera et al., 1999). Because neuronal expression of KCC2 is low during early development, the intracellular [Cl-] cannot be extruded leading to the depolarizing effect of GABA during this period (Ben-Ari et al., 2004). Taking these under consideration, it was demonstrated that the effects of BDNF on neuronal activity was mediated by the KCC2 regulation, as observed in several in vitro and in vivo studies (Ludwig et al., 2011a and 2011b; Yeo et al., 2009; Aguado et al., 2003; Carmona et al., 2006).
In support to this KER, recent studies have demonstrated that injured hippocampal neurons can survive and be regenerated through the same mechanism (Shulga et al., 2013). Indeed, after mature nerve injury, KCC2 is down-regulated and the GABA responses switch to depolarization, in a way similar to the early developmental stages. The rescue and re-generation of these neurons requires the switch of GABA from depolarization to hyperpolarization, a process driven by BDNF and the subsequent KCC2 up-regulation in hippocampal neurons (Shulga et al., 2009) during brain development.

Empirical evidence:
It is widely accepted that BDNF expression is regulated by TH (Koibuchi et al., 1999; 2001; Chakraborty et al., 2012). Deregulation of BDNF signaling has been shown to decrease cortical GABA interneuron markers (Kelsom and Lu, 2013; Fiumelli et al., 2000; Arenas et al., 1996; Jones et al., 1994).
- Westerholz et al., 2013 In recent in vitro studies in rat T3-deficient cultures of cortical PV+ interneurons, it was shown that the number of synaptic boutons was reduced, an effect that was abolished after exogenous BDNF application. Additionally, inhibition of BDNF by K252a (a TrK antagonist) in cultures containing T3 resulted also in decreased number of synaptic boutons, as in the T3-deprived cultures. These results suggest that BDNF signaling promotes the formation of synaptic boutons and that this function is mediated by TH (T3 and T4).
- Chen et al., 2016 BDNF-Val66Met knock-in mice (BDNFMet/Met) are known for reduction in the activity-dependent BDNF secretion and elevated anxiety-like behaviors. This study showed that GABAergic innervations of pyramidal neurons of BDNFMet/Met mice are reduced at distal dendrites in hippocampal CA1 and medial prefrontal cortex, compared to wild type mice.
- Kong et al., 2014 This study showed that chronic seizure rats 6 months after treatment with cyclothiazide (CTZ, a seizure inducer), underwent decrease of both GAD (from 75.2 ± 13.0 in CA1, 79.7 ± 9.7 in CA3, and 251.5 ± 4.3 in DG, respectively, to 3.0 ± 0.5 in CA1, 3.6 ± 0.9 in CA3, and 5.3 ± 1.8 in DG) and GAT-1 (from 60.7 ± 3.0 in CA1, 55.7 ± 9.1 in CA3, and 212.3 ± 11.3 in DG, respectively, to 20.7 ± 8.6 in CA1, 24.3 ± 3.4 in CA3, and 24.7 ± 13.3 in DG) across CA1, CA3, and dentate gyrus area of the hippocampus. Also, hippocampal decrease of both BDNF+ cells (from 70.7 ± 9.0 in CA1, 72.2 ± 3,7 in CA3, and 138.3 ± 15.9 in DG, respectively, to 4.1 ± 1.0 in CA1, 2.9 ± 0.1 in CA3, and 21.2 ± 16.2 in DG) and TrkB+ (BDNF receptor) cells (from 126.7 ± 7.2 in CA1, 275.7 ± 56.3 in CA3, and 399.2 ± 22.4 in DG, respectively, to 64.7 ± 16.2 in CA1, 158.3 ± 41.7 in CA3, and 250.3 ± 46.8 in DG) was observed.
- Aguado et al., 2003 BDNF overexpression in transgenic embryos raised the spontaneous activity of E18 hippocampal neurons, as shown by increased number of synapses (63% more synapses in the hippocampus of BDNF transgenic embryos than in controls), and increased spontaneous neuronal activity (2.3 times more active neurons than wild type embryos, and 36.3% greater rates of activation). Moreover, BDNF transgenic embryos had higher number of GABAergic interneuron synapses, as shown by higher GAD67 mRNA (by 3-fold) and K(+)/Cl(-) KCC2 mRNA expression (by 4.3-fold) (responsible for the conversion of GABA responses from depolarizing to inhibitory), without altering the expression of GABA and glutamate ionotropic receptors. These data indicate that BDNF controls both GABAergic pre- and postsynaptic sites.

Uncertainties and inconsistencies:
The role of BDNF on differentiation and maturation of GABAergic interneurons is supported by the studies described in Weight of Evidence section. However, in a recent publication (Puskarjov et al., 2015) BDNF-/- mice were utilized to show that in the absence of BDNF the seizure-induced up regulation of KCC2 was eliminated, but interestingly no change in early (P5-6) or later (P13-14) postnatal KCC2 expression was observed compared to the wild type littermates, but neither the functionality of KCC2 protein was investigated, nor the ability of the neurons to extrude Cl- in the absence of BDNF.
Additionally, other studies have shown that the up-regulation of KCC2 via the transcription factor Egr4 is also regulated by a different neurotrophic factor, neurturin (Ludwig et al., 2011b). These results reveal that the same transcriptional pathways, such as KCC2, can be activated by different neurotrophic factors and might lead to the same outcome under different conditions. This hypothesis should be further investigated, as it could explain the compensation mechanisms that are activated in the total absence of BDNF, and which might be different from those that are triggered by a decrease of BDNF levels.

Quantitative understanding:
There is a lack of quantitative studies linking brain BDNF levels (gene and/or protein) and the amount of GABAergic interneurons, resulting in changes of their morphology and function, therefore no robust quantitative information can be provided.

Taxonomic applicability:
Empirical evidence comes from work with laboratory rodents (rats and mice). No data are available for other species.

References:
Aguado F, Carmona MA, Pozas E, Aguiló A, Martínez-Guijarro FJ, Alcantara S, Borrell V, Yuste R, Ibañez CF, SorianoE. (2003). BDNF regulates spontaneous correlated activity at early developmental stages by increasing synaptogenesis and expression of the K+/Cl–co-transporter KCC2. Development 130:1267-1280.
Arenas E, Akerud P, Wong V, Boylan C, Persson H, Lindsay RM, Altar CA. (1996). Effects of BDNF and NT-4/5 on striatonigral neuropeptides or nigral GABA neurons in vivo. Eur J Neurosci. 8(8):1707–1717.
Ben-Ari Y, Khalilov I, Represa A, Gozlan H. (2004). Interneurons set the tune of developing networks. Trends Neurosci 27: 422–427.
Berghuis P, Dobszay MB, Sousa KM, Schulte G, Mager PP, Hartig W, Gorcs TJ, Zilberter Y, Ernfors P, Harkany T. (2004). Brain derived neurotrophic factor controls functional differentiation and microcircuit formation of selectively isolated fast-spiking GABAergic interneurons. Eur J Neurosci 20:1290–1306.
Blaesse P, Airaksinen MS, Rivera C, Kaila K. (2009). Cation chloride co-transporters and neuronal function. Neuron 61:820–838
Carmona MA, Pozas E, Martínez A, Espinosa-Parrilla JF, Soriano E, Aguado F. (2006). Age-dependent spontaneous hyperexcitability and impairment of GABAergic function in the hippocampus of mice lacking trkB. Cereb Cortex 16:47– 63.
Cellerino A, Maffei L, Domenici L. (1996). The distribution of brain-derived neurotrophic factor and its receptor trkB in parvalbumin-containing neurons of the rat visual cortex. Eur J Neurosci 8:1190–1197.
Chakraborty G, Magagna-Poveda A, Parratt C, Umans JG, MacLusky NJ, Scharfman HE. (2012). Reduced hippocampal brain-derived neurotrophic factor (BDNF) in neonatal rats after prenatal exposure to propylthiouracil (PTU). Endocrinology 153:1311–1316.
Chen YW, Surgent O, Rana BS, Lee F, Aoki C. (2016). Variant BDNF-Val66Met Polymorphism is Associated with Layer-Specific Alterations in GABAergic Innervation of Pyramidal Neurons, Elevated Anxiety and Reduced Vulnerability of Adolescent Male Mice to Activity-Based Anorexia. Cereb Cortex. Aug 30.
Cherubini E, Griguoli M, Safiulina V, Lagostena L. (2011). The depolarizing action of GABA controls early network activity in the developing hippocampus. Mol Neurobiol. 43:97-106.
Danglot L, Triller A, Marty S. (2006). The development of hippocampal interneurons in rodents. Hippocampus. 16:1032-1060.
Feller MB. (1999). Spontaneous correlated activity in developing neural circuits. Neuron 22: 653-656.
Fiumelli H, Kiraly M, Ambrus A, Magistretti PJ, Martin JL. (2000). Opposite regulation of calbindin and calretinin expression by brain-derived neurotrophic factor in cortical neurons. J Neurochem. 74(5):1870–1877.
Gorba T, Wahle P. (1999). Expression of TrkB and TrkC but not BDNF mRNA in neurochemically identified interneurons in rat visual cortex in vivo and in organotypic cultures. Eur J Neurosci 11:1179–90.
Hu Y, Russek SJ. (2008). BDNF and the diseased nervous system: a delicate balance between adaptive and pathological processes of gene regulation. J Neurochem. 105:1-17.
Huang ZJ. (2009). Activity-dependent development of inhibitory synapses and innervation pattern: roleof GABA signalling and beyond. J.Physiol. 587: 1881–1888.
Huang ZJ, DiCristo G, Ango F. (2007). Development of GABA innervation in the cerebral and cerebellar cortices. Nat.Rev.Neurosci. 8: 673–686.
Jin X, Hu H, Mathers PH, Agmon A. (2003). Brain-derived neurotrophic factor mediates activity-dependent dendritic growth in nonpyramidal neocortical interneurons in developing organotypic cultures. J Neurosci 23:5662–5673.
Jones KR, Farinas I, Backus C, Reichardt LF. (1994). Targeted disruption of the BDNF gene perturbs brain and sensory neuron development but not motor neuron development. Cell. 76(6):989–999.
Kafitz KW, Rose CR, Thoenen H, Konnerth A. (1999). Neurotrophin-evoked rapid excitation through trkB receptors. Nature 401:918–921.
Kelsom C, Lu W. (2013). Development and specification of GABAergic cortical interneurons. Cell Biosci. Apr 23;3(1):19.
Kohara K, Kitamura A, Adachi N, Nishida M, Itami C, Nakamura S, et al. (2003). Inhibitory but not excitatory cortical neurons require presynaptic brain-derived neurotrophic factor for dendritic development, as revealed by chimera cell culture. J Neurosci 23: 6123–6131.
Koibuchi N, Yamaoka S, Chin WW. (2001). Effect of altered thyroid status on neurotrophin gene expression during postnatal development of the mouse cerebellum. Thyroid 11:205–210.
Koibuchi N, Fukuda H, Chin WW. (1999). Promoter-specific regulation of the brain-derived neurotrophic factor gene by thyroid hormone in the developing rat cerebellum. Endocrinology 140: 3955–3961.
Kong S, Cheng Z, Liu J, Wang Y. (2014). Downregulated GABA and BDNF-TrkB pathway in chronic cyclothiazide seizure model. Neural Plast. 2014:310146.
Ludwig A, Uvarov P, Soni S, Thomas-Crusells J, Airaksinen MS, Rivera C. (2011a). Early growth response 4 mediates BDNF induction of potassium chloride co-transporter 2 transcription. J Neurosci 31:644-649.
Ludwig A, Uvarov P, Pellegrino C, Thomas-Crusells J, Schuchmann S, Saarma M, Airaksinen MS, Rivera C. (2011b). Neurturin evokes MAPK dependent up-regulation of Egr4 and KCC2 in developing neurons. Neural Plast 1-8.
Marty S, Berninger B, Carroll P, Thoenen H. (1996). GABAergic stimulation regulates the phenotype of hippocampal interneurons through the regulation of brain-derived neurotrophic factor. Neuron 16:565–570.
Marty S, Wehrle R, Sotelo C. (2000). Neuronal activity and brain-derived neurotrophic factor regulate the density of inhibitory synapses in organotypic slice cultures of postnatal hippocampus. J Neurosci 20: 8087–8095.
O’Donovan MJ. (1999). The origin of spontaneous activity in developing networks of the vertebrate nervous system. Curr Opin Neurobiol 9:94–104.
Palizvan MR, Sohya K, Kohara K, Maruyama A, Yasuda H, Kimura F, et al. (2004). Brain-derived neurotrophic factor increases inhibitory synapses, revealed in solitary neurons cultured from rat visual cortex. Neurosci 126: 955–966.
Patz S, Grabert J, Gorba T, Wirth MJ, Wahle P. (2004). Parvalbumin expression in visual cortical interneurons depends on neuronal activity and TrkB ligands during an early period of postnatal development. Cereb Cortex 14:342–51.
Polleux F, Whitford KL, Dijkhuizen PA, Vitalis T, Ghosh A. (2002). Control of cortical interneuron migration by neurotrophins and PI3-kinase signaling. Development 129:3147–60.
Puskarjov M, Ahmad F, Khirug S, Sivakumaran S, Kaila K. (2015). BDNF is required for seizure-induced but not developmental up-regulation of KCC2 in the neonatal hippocampus. Neuropharmacology. Jan;88:103-9.
Rico B, Xu B, Reichardt LF. (2002). TrkB receptor signaling is required for establishment of GABAergic synapses in the cerebellum. Nat Neurosci 5:225–233.
Rivera C, Voipio J, Payne JA, Ruusuvuori E, Lahtinen H, Lamsa K, Pirvola U, Saarma M, Kaila K. (1999). The K-/Cl- co-transporter KCC2 renders GABA hyperpolarizing during neuronal maturation. Nature 397:251–255.
Seil FJ, Drake-Baumann R. (2000). TrkB receptor ligands promote activity-dependent inhibitory synaptogenesis. J Neurosci 20: 5367–73.
Shulga A, Blaesse A, Kysenius K, Huttunen HJ, Tanhuanpää K, Saarma M, Rivera C. (2009). Thyroxin regulates BDNF expression to promote survival of injured neurons. Mol Cell Neurosci. 42:408-418.
Shulga A, Rivera C. (2013). Interplay between thyroxin, BDNF and GABA in injured neurons. Neurosci. 239: 241-252.
Southwell DG, Nicholas CR, Basbaum AI, Stryker MP, Kriegstein AR, Rubenstein JL, Alvarez-Buylla A. (2014). Interneurons from embryonic development to cell-based therapy. Science. 44:1240622.
Vicario-Abejon C, Collin C, McKay RD, Segal M. (1998). Neurotrophins induce formation of functional excitatory and inhibitory synapses between cultured hippocampal neurons. J Neurosci 18:7256–71.
Voigt T, Opitz T, De Lima AD. (2001). Synchronous oscillatory activity in immature cortical network is driven by GABAergic preplate neurons. J Neurosci 21: 8895–8905.
Wang DD, Kriegstein AR. (2009). Defining the role of GABA in cortical development. J Physiol. 587:1873-1879.
Wake, H., Watanabe, M., Moorhouse, A.J., Kanematsu, T., Horibe, S., Matsukawa, N., Asai, K., Ojika, K., Hirata, M. & Nabekura, J. (2007). Early changes in KCC2 phosphorylation in response to neuronal stress result in functional downregulation. J. Neurosci., 27, 1642–1650.
Westerholz S, de Lima AD, Voigt T. (2013). Thyroid hormone-dependent development of early cortical networks: temporal specificity and the contribution of trkB and mTOR pathways. Front Cell Neurosci 7:121.
Woo NH, Lu B. (2006). Regulation of Cortical Interneurons by neurotrophins: from development to cognitive disorders. Neuroscientist. 12: 43-56.
Yamada MK, Nakanishi K, Ohba S, Nakamura T, Ikegaya Y, Nishiyama N, et al. (2002). Brain-derived neurotrophic factor promotes the maturation of GABAergic mechanisms in cultured hippocampal neurons. J Neurosci 22:7580–5.
Yeo M, Berglund K, Augustine G, Liedtke W. (2009). Novel repression of Kcc2 transcription by REST-RE-1 controls developmental switch in neuronal chloride. J Neurosci 29:14652–14662.